TPM2: innate immunity interactions
Curated in InnateDB. Organism: Homo sapiens.

- Ubiquitination reaction involving TPM2 and UBB (ubiquitination reaction). ubiquitinase assay, T cell, T-lymphocyte cell line, PMID 24816145
- ZNF250 interacts with TPM2 (physical association). anti tag coimmunoprecipitation, epithelial cell, embryonic kidney cell line, PMID 26186194